N-(5Z,8Z,11Z,14Z-eicosatetraenoyl)-sphing-4-enine + H2O = sphing-4-enine + (5Z,8Z,11Z,14Z)-eicosatetraenoate
Rhea reaction RHEA:45348

Left side:
- N-(5Z,8Z,11Z,14Z-eicosatetraenoyl)-sphing-4-enine [N-arachidonoylsphingosine]: CHEBI:85198; formula C38H67NO3, charge 0; SMILES CCCCC/C=C\C/C=C\C/C=C\C/C=C\CCCC(=O)N[C@@H](CO)[C@H](O)/C=C/CCCCCCCCCCCCC
- H2O [water]: CHEBI:15377; formula H2O, charge 0; SMILES O
Right side:
- sphing-4-enine [sphingosine(1+)]: CHEBI:57756; formula C18H38NO2, charge 1; SMILES CCCCCCCCCCCCC/C=C/[C@@H](O)[C@@H]([NH3+])CO
- (5Z,8Z,11Z,14Z)-eicosatetraenoate [arachidonate]: CHEBI:32395; formula C20H31O2, charge -1; SMILES CCCCC/C=C\C/C=C\C/C=C\C/C=C\CCCC(=O)[O-]
Reaction SMILES (left to right): CCCCC/C=C\C/C=C\C/C=C\C/C=C\CCCC(=O)N[C@@H](CO)[C@H](O)/C=C/CCCCCCCCCCCCC.[H]O[H]>>CCCCCCCCCCCCC/C=C/[C@@H](O)[C@@H]([NH3+])CO.CCCCC/C=C\C/C=C\C/C=C\C/C=C\CCCC(=O)[O-]
Status: approved, chemically balanced.
Gene Ontology function: GO:0017040 N-acylsphingosine amidohydrolase activity
Specific form of: an N-acylsphing-4-enine + H2O = sphing-4-enine + a fatty acid (RHEA:20856)

Enzymes curated in Swiss-Prot (2 proteins, 2 organisms):
- Homo sapiens (Human): ACER3, Alkaline ceramidase 3 (Q9NUN7; physiological direction left-to-right; experimental; PMID:20068046)
- Mus musculus (Mouse): Acer3, Alkaline ceramidase 3 (Q9D099; physiological direction left-to-right; by similarity)

Literature: PMID:20068046
